Pathway: chorismate biosynthesis
Organism: Bacillus cereus (strain AH820)

Class: Metabolic intermediate biosynthesis

Sub-pathway: chorismate from D-erythrose 4-phosphate and phosphoenolpyruvate
Step 2 of 7: 3-dehydroquinate synthase, gene aroB (BCAH820_1611), UniProt B7JH02, EC 4.2.3.4
  7-phospho-2-dehydro-3-deoxy-D-arabino-heptonate = 3-dehydroquinate + phosphate [RHEA:21968]
  Cofactors: Co(2+), Zn(2+), NAD(+)
  Location: Cytoplasm
  Evidence for the pathway: by sequence model
Step 3 of 7: 3-dehydroquinate dehydratase, gene aroQ (BCAH820_4219), UniProt B7JM50, EC 4.2.1.10
  3-dehydroquinate = 3-dehydroshikimate + H2O [RHEA:21096]
  Evidence for the pathway: by sequence model
Step 4 of 7: Shikimate dehydrogenase (NADP(+)), gene aroE (BCAH820_4356), UniProt B7JNW6, EC 1.1.1.25
  shikimate + NADP(+) = 3-dehydroshikimate + NADPH + H(+) [RHEA:17737]
  Function: Involved in the biosynthesis of the chorismate, which leads to the biosynthesis of aromatic amino acids. Catalyzes the reversible NADPH linked reduction of 3-dehydroshikimate (DHSA) to yield shikimate (SA).
  Evidence for the pathway: by sequence model
Step 5 of 7: Shikimate kinase, gene aroK (BCAH820_4255), UniProt B7JMV9, EC 2.7.1.71
  shikimate + ATP = 3-phosphoshikimate + ADP + H(+) [RHEA:13121]
  Cofactors: Mg(2+)
  Location: Cytoplasm
  Evidence for the pathway: by sequence model
Step 6 of 7: 3-phosphoshikimate 1-carboxyvinyltransferase, gene aroA (BCAH820_2953), UniProt B7JSV5, EC 2.5.1.19
  3-phosphoshikimate + phosphoenolpyruvate => 5-O-(1-carboxyvinyl)-3-phosphoshikimate + phosphate [RHEA:21256]
  Location: Cytoplasm
  Evidence for the pathway: by sequence model
